Relationship between the metabolism of xylitol and glycolysis in humans
Gastrointestinal Disturbances Associated with the Consumption of Sugar Alcohols with Special Consideration of Xylitol: Scientific Review and Instructions for Dentists and Other Health-Care Professionals. Kauko K. Mäkinen. Int J Dent. 2016;2016:5967907. PMC5093271, F1

Relationship between the metabolism of xylitol and glycolysis in humans. The scheme describes the metabolism of dietary xylitol in broad outline only. The body receives energy from glycolysis (the thick horizontal arrow). The first intermediate of glycolysis is glucose 6-phosphate which forms an important link between glycolysis and another metabolic pathway, called the pentose phosphate shunt, or pentose phosphate cycle (curved arrow). The thinner black arrow represents the glucuronate-xylulose cycle of Touster. The differences in the thickness of the arrows reflect the relative portion of these three pathways in the overall metabolism. Although the significance of the Touster cycle is minor from the energetic point of view, it is nevertheless absolutely necessary for body functions. Pyruvic acid which may be regarded as the end product of glycolysis can be further metabolized in two ways: reduction to lactic acid under conditions of limited oxygen supply, or becoming a part of coenzyme A when the oxygen supply is sufficient. The scheme shows how xylitol can contribute to the overall energy metabolism of the body. The original scheme of Bässler [] was modified and completed by the present author.
